MNXR102003: Nitric oxide reductase (rubredoxin)

Reaction: 2 nitric oxide (MNXM1107902) + 2 Rubredoxin reduced (MNXM147610) = 2 Rubredoxin oxidized (MNXM147609) + nitrous oxide (MNXM738430) + H2O (WATER)
Not balanced or not checked.
Compounds:
- nitric oxide (MNXM1107902; chebi:16480), NO, charge 0, SMILES [N]=O
- Rubredoxin reduced (MNXM147610; biggM:rdxr)
- Rubredoxin oxidized (MNXM147609; biggM:rdxo)
- nitrous oxide (MNXM738430; chebi:17045), N2O, charge 0, SMILES N#[N+][O-]
- H2O (WATER; mnx:WATER), H2O, charge 0, SMILES [H]O[H]

The same reaction in each source database:
- BiGG NORRDX (Nitric oxide reductase (rubredoxin)): H2O H2O + Nitrous oxide + 2 Rubredoxin oxidized = 2 H+ + 2 Nitric oxide + 2 Rubredoxin reduced
